# yybP-ykoY regulon

Organism: Escherichia coli str. K-12 substr. MG1655
Source: RegPrecise 3
Regulator type: RNA regulatory element
Size: 2 genes in 2 operons
Method: comparative genomics reconstruction; positions are relative to the first gene's start codon

Regulated operons:
Operon ykoY
  Element: TTACCTGCAAAGGGG... at -212 (score 67.8)
  ykoY (b3088): Membrane protein TerC, possibly involved in tellurium resistance
Operon COG1971
  Element: CGCCCTCATTTGGGG... at -230 (score 68.5)
  COG1971 (b1821): Putative membrane protein, COG1971

Regulator family: RF00080
Regulog: yybP-ykoY - Enterobacteriales
